Oleic Acid
Mus musculus, Comparative Toxicogenomics Database, MeSH D019301

Oleic Acid results in increased expression of mRNA:
- Ppara, Pparg (PMID 18154422)
- Abca1 (PMID 18356535)
- Pck1 (PMID 9518257)
- Plin2 (PMID 16489205)
- Smim20 (PMID 30524225)
- Ucp3 (PMID 11056218)

Oleic Acid results in increased activity of protein:
- Lox (PMID 26240151)
- Parp1 (PMID 30165350)
- Ppara (PMID 18489776)

Oleic Acid results in increased expression of protein:
- Cd36 (PMID 23371517)
- Plin2 (PMID 31570772)

Oleic Acid analog affects the localization of protein:
- Fabp4 (PMID 27939595)

Oleic Acid results in increased secretion of protein:
- Gcg (PMID 23341498)

Oleic Acid results in decreased expression of mRNA:
- Lep (PMID 9002984)

Interactions in context:
- Oleic Acid inhibits the reaction [27-hydroxycholesterol results in increased expression of ABCA1 mRNA] (PMID 18356535)
- PPARA protein promotes the reaction [Oleic Acid results in increased expression of ABCD3 mRNA] (PMID 18489776)
- [Oleic Acid co-treated with Palmitic Acid] results in decreased phosphorylation of AKT1 protein (PMID 26847930)
- [APP protein mutant form co-treated with PSEN1 protein mutant form] results in decreased abundance of Oleic Acid (PMID 39172838)
- PF-06840003 inhibits the reaction [[APP protein mutant form co-treated with PSEN1 protein mutant form] results in decreased abundance of Oleic Acid] (PMID 39172838)
- Oleic Acid inhibits the reaction [[Palmitates co-treated with bisphenol A] results in increased expression of ATF6 mRNA] (PMID 32976987)
- BACE1 protein affects the reaction [SNHG14 affects the reaction [[Oleic Acid co-treated with Palmitic Acid] results in increased expression of DDIT3 protein]] (PMID 37009739)
- BACE1 protein affects the reaction [SNHG14 affects the reaction [[Oleic Acid co-treated with Palmitic Acid] results in increased expression of HSPA5 protein]] (PMID 37009739)
- BACE1 protein affects the reaction [SNHG14 affects the reaction [[Oleic Acid co-treated with Palmitic Acid] results in increased expression of IL1B protein]] (PMID 37009739)
- BACE1 protein affects the reaction [SNHG14 affects the reaction [[Oleic Acid co-treated with Palmitic Acid] results in increased expression of IL6 protein]] (PMID 37009739)
- BACE1 protein affects the reaction [SNHG14 affects the reaction [[Oleic Acid co-treated with Palmitic Acid] results in increased expression of TNF protein]] (PMID 37009739)
- MIR497 affects the reaction [SNHG14 affects the reaction [[Oleic Acid co-treated with Palmitic Acid] results in increased expression of BACE1 protein]] (PMID 37009739)
- [Oleic Acid co-treated with Palmitic Acid] results in increased expression of BACE1 mRNA (PMID 37009739)
- [Oleic Acid co-treated with Palmitic Acid] results in increased expression of BACE1 protein (PMID 37009739)
- SNHG14 affects the reaction [[Oleic Acid co-treated with Palmitic Acid] results in increased expression of BACE1 protein] (PMID 37009739)
- Oleic Acid inhibits the reaction [[Palmitates co-treated with bisphenol A] results in increased cleavage of CASP3 protein] (PMID 32976987)
- GW 4064 inhibits the reaction [Oleic Acid results in increased expression of CD36 protein] (PMID 23371517)
- [Starch co-treated with Oleic Acid] results in increased expression of CPT1A mRNA (PMID 26895660)
- [Sucrose co-treated with Oleic Acid] results in increased expression of CPT1A mRNA (PMID 26895660)
- PPARA protein promotes the reaction [Oleic Acid results in increased expression of CYP2C65 mRNA] (PMID 18489776)
- PPARA protein promotes the reaction [Oleic Acid results in increased expression of CYP4F16 mRNA] (PMID 18489776)
- MIR497 affects the reaction [SNHG14 affects the reaction [[Oleic Acid co-treated with Palmitic Acid] results in increased expression of DDIT3 protein]] (PMID 37009739)
- [Oleic Acid co-treated with Palmitic Acid] results in increased expression of DDIT3 protein (PMID 37009739)
- Oleic Acid inhibits the reaction [[Palmitates co-treated with bisphenol A] results in increased expression of DDIT3 mRNA] (PMID 32976987)
- Oleic Acid inhibits the reaction [[Palmitates co-treated with bisphenol A] results in increased expression of DDIT3 protein] (PMID 32976987)
- SNHG14 affects the reaction [[Oleic Acid co-treated with Palmitic Acid] results in increased expression of DDIT3 protein] (PMID 37009739)
- [Glucose deficiency co-treated with Clofibrate co-treated with Oleic Acid] results in increased expression of FABP4 mRNA (PMID 8536680)
- [Glucose deficiency co-treated with Oleic Acid] results in increased expression of FABP4 mRNA (PMID 8536680)
- [Sucrose co-treated with Oleic Acid] results in increased expression of FASN mRNA (PMID 26895660)
- FOXO1 protein affects the reaction [[Oleic Acid co-treated with Palmitic Acid] inhibits the reaction [INS1 protein inhibits the reaction [[Cyclic AMP co-treated with Dexamethasone] results in increased expression of G6PC1 protein]]] (PMID 26847930)
- FOXO1 protein affects the reaction [[Oleic Acid co-treated with Palmitic Acid] inhibits the reaction [INS1 protein inhibits the reaction [[Cyclic AMP co-treated with Dexamethasone] results in increased expression of PEPCK protein]]] (PMID 26847930)
- FOXO1 protein affects the reaction [[Oleic Acid co-treated with Palmitic Acid] results in decreased expression of NFE2L2 mRNA] (PMID 26847930)
- FOXO1 protein affects the reaction [[Oleic Acid co-treated with Palmitic Acid] results in decreased expression of NRF1 mRNA] (PMID 26847930)
- FOXO1 protein affects the reaction [[Oleic Acid co-treated with Palmitic Acid] results in decreased expression of PPARGC1A mRNA] (PMID 26847930)
- FOXO1 protein affects the reaction [[Oleic Acid co-treated with Palmitic Acid] results in decreased expression of TFAM mRNA] (PMID 26847930)
- [Oleic Acid co-treated with Palmitic Acid] results in decreased phosphorylation of FOXO1 protein (PMID 26847930)
- [Oleic Acid co-treated with Palmitic Acid] inhibits the reaction [INS1 protein inhibits the reaction [[Cyclic AMP co-treated with Dexamethasone] results in increased expression of G6PC1 protein]] (PMID 26847930)
- GNAT3 protein promotes the reaction [Oleic Acid results in increased secretion of GCG protein] (PMID 23341498)
- [[Palmitic Acid co-treated with Oleic Acid] co-treated with IFNA2 protein alternative form] results in decreased expression of HMGCR protein (PMID 31299271)
- MIR497 affects the reaction [SNHG14 affects the reaction [[Oleic Acid co-treated with Palmitic Acid] results in increased expression of HSPA5 protein]] (PMID 37009739)
- [Oleic Acid co-treated with Palmitic Acid] results in increased expression of HSPA5 protein (PMID 37009739)
- Oleic Acid inhibits the reaction [[Palmitates co-treated with bisphenol A] results in increased expression of HSPA5 mRNA] (PMID 32976987)
- SNHG14 affects the reaction [[Oleic Acid co-treated with Palmitic Acid] results in increased expression of HSPA5 protein] (PMID 37009739)
- MIR497 affects the reaction [SNHG14 affects the reaction [[Oleic Acid co-treated with Palmitic Acid] results in increased expression of IL1B protein]] (PMID 37009739)
- [Oleic Acid co-treated with Palmitic Acid] results in increased expression of IL1B protein (PMID 37009739)
- SNHG14 affects the reaction [[Oleic Acid co-treated with Palmitic Acid] results in increased expression of IL1B protein] (PMID 37009739)
- MIR497 affects the reaction [SNHG14 affects the reaction [[Oleic Acid co-treated with Palmitic Acid] results in increased expression of IL6 protein]] (PMID 37009739)
- [Oleic Acid co-treated with Palmitic Acid] results in increased expression of IL6 protein (PMID 37009739)
- SNHG14 affects the reaction [[Oleic Acid co-treated with Palmitic Acid] results in increased expression of IL6 protein] (PMID 37009739)
- [[Dexamethasone co-treated with INS protein co-treated with 1-Methyl-3-isobutylxanthine] co-treated with Alitretinoin] results in increased uptake of Oleic Acid (PMID 10777552)
- [Oleic Acid co-treated with Palmitic Acid] inhibits the reaction [INS1 protein inhibits the reaction [[Cyclic AMP co-treated with Dexamethasone] results in increased expression of PEPCK protein]] (PMID 26847930)
- [LIPC gene mutant form co-treated with LIPG gene mutant form] results in decreased abundance of Oleic Acid (PMID 24777581)
- MIR497 affects the reaction [SNHG14 affects the reaction [[Oleic Acid co-treated with Palmitic Acid] results in increased expression of TNF protein]] (PMID 37009739)
- [Oleic Acid co-treated with Palmitic Acid] results in decreased expression of MIR497 mRNA (PMID 37009739)
- SNHG14 affects the reaction [[Oleic Acid co-treated with Palmitic Acid] results in decreased expression of MIR497 mRNA] (PMID 37009739)
- [Oleic Acid co-treated with Palmitic Acid] results in decreased expression of NFE2L2 mRNA (PMID 26847930)
- [Oleic Acid co-treated with Palmitic Acid] results in decreased expression of NRF1 mRNA (PMID 26847930)
- N-(oxo-5,6-dihydrophenanthridin-2-yl)-N,N-dimethylacetamide hydrochloride inhibits the reaction [Oleic Acid results in increased activity of PARP1 protein] (PMID 30165350)
- Dexamethasone inhibits the reaction [Oleic Acid results in increased expression of PCK1 mRNA] (PMID 9518257)
- [Glucose deficiency co-treated with Clofibrate co-treated with Oleic Acid] results in increased expression of PCK1 mRNA (PMID 8536680)
- [Glucose deficiency co-treated with Oleic Acid] results in increased expression of PCK1 mRNA (PMID 8536680)
- Rimonabant inhibits the reaction [Oleic Acid results in increased expression of PLIN2 protein] (PMID 31570772)
- Diethylhexyl Phthalate inhibits the reaction [PPARA protein affects the abundance of Oleic Acid] (PMID 23619606)
- Oleic Acid binds to and results in increased activity of PPARA protein (PMID 16731579)
- Oleic Acid inhibits the reaction [Troglitazone results in decreased expression of PPARA mRNA] (PMID 11056218)
- PPARA protein affects the abundance of Oleic Acid (PMID 23619606)
- PPARA protein promotes the reaction [Oleic Acid results in decreased expression of SLC13A1 mRNA] (PMID 18489776)
- PPARA protein promotes the reaction [Oleic Acid results in decreased expression of SLC16A9 mRNA] (PMID 18489776)
- PPARA protein promotes the reaction [Oleic Acid results in increased expression of SLC27A4 mRNA] (PMID 18489776)
- PPARA protein promotes the reaction [Oleic Acid results in increased expression of SLC6A3 mRNA] (PMID 18489776)
- Oleic Acid binds to and results in increased activity of PPARB protein (PMID 16731579)
- [Oleic Acid co-treated with Palmitic Acid] results in decreased expression of PPARGC1A mRNA (PMID 26847930)
- [Starch co-treated with Oleic Acid] results in increased expression of SCD1 mRNA (PMID 26895660)
- [Sucrose co-treated with Oleic Acid] results in increased expression of SCD1 mRNA (PMID 26895660)
- [Oleic Acid co-treated with Palmitic Acid] results in increased expression of SNHG14 mRNA (PMID 37009739)
- SNHG14 affects the reaction [[Oleic Acid co-treated with Palmitic Acid] results in increased expression of TNF protein] (PMID 37009739)
- [N-(oxo-5,6-dihydrophenanthridin-2-yl)-N,N-dimethylacetamide hydrochloride co-treated with Oleic Acid] results in increased expression of SREBF1 mRNA (PMID 30165350)
- [Oleic Acid co-treated with Palmitic Acid] results in decreased expression of TFAM mRNA (PMID 26847930)
- [Oleic Acid co-treated with Palmitic Acid] results in increased expression of TNF protein (PMID 37009739)
- Oleic Acid inhibits the reaction [Troglitazone results in decreased expression of UCP3 mRNA] (PMID 11056218)
- Oleic Acid inhibits the reaction [[Palmitates co-treated with bisphenol A] results in increased splicing of XBP1 mRNA] (PMID 32976987)

Effects on cell and tissue processes:
- Oleic Acid inhibits the reaction [Palmitates promotes the reaction [bisphenol A results in decreased cellular metabolic process]], in Embryo, Mammalian, Fibroblasts, Cells, Cultured (PMID 32976987)
- Oleic Acid inhibits the reaction [Palmitates results in decreased cellular metabolic process], in Embryo, Mammalian, Fibroblasts, Cells, Cultured (PMID 32976987)
- Oleic Acid affects the reaction [[elemicin metabolite affects cellular response to xenobiotic stimulus] which affects the abundance of Lysophosphatidylcholines], in Plasma (PMID 31468958)
- IFNA2 protein alternative form inhibits the reaction [[Palmitic Acid co-treated with Oleic Acid] results in increased cholesterol biosynthetic process], in Hepatocytes, Cells, Cultured (PMID 31299271)
- [Palmitic Acid co-treated with Oleic Acid] results in increased cholesterol biosynthetic process, in Hepatocytes, Cells, Cultured (PMID 31299271)
- Oleic Acid inhibits the reaction [TGFB3 protein results in decreased collagen biosynthetic process], in NIH 3T3 Cells (PMID 26240151)
- [TGFB3 protein co-treated with FADS2 protein co-treated with Oleic Acid] results in decreased collagen biosynthetic process, in NIH 3T3 Cells (PMID 26240151)
- [Oleic Acid co-treated with Pyruvic Acid] results in decreased cytochrome-c oxidase activity, in Liver, Mitochondria (PMID 31340670)
- Oleic Acid promotes the reaction [[[Vehicle Emissions results in increased abundance of Particulate Matter] which co-treated with Pyruvic Acid] results in decreased cytochrome-c oxidase activity], in Liver, Mitochondria (PMID 31340670)
- [mono-(2-ethylhexyl)phthalate affects fatty acid beta-oxidation] which results in increased oxidation of Oleic Acid, in 3T3-L1 Cells, Adipocytes (PMID 32522588)
- [linalool results in increased fatty acid homeostasis] which results in decreased abundance of Oleic Acid, in Plasma (PMID 24752549)
- [1,3-butadiene affects fatty acid metabolic process] which results in decreased abundance of Oleic Acid, in Lung (PMID 34648870)
- [3-(2-hydroxy-4-(1,1-dimethylheptyl)phenyl)-4-(3-hydroxypropyl)cyclohexanol affects fatty acid metabolic process] which results in decreased abundance of Oleic Acid, in Corpus Striatum (PMID 30542263)
- [3-(2-hydroxy-4-(1,1-dimethylheptyl)phenyl)-4-(3-hydroxypropyl)cyclohexanol affects fatty acid metabolic process] which results in decreased abundance of Oleic Acid, in Hippocampus (PMID 30542263)
- [3-(2-hydroxy-4-(1,1-dimethylheptyl)phenyl)-4-(3-hydroxypropyl)cyclohexanol affects fatty acid metabolic process] which results in decreased abundance of Oleic Acid, in Cerebellum (PMID 30542263)
- [3-(2-hydroxy-4-(1,1-dimethylheptyl)phenyl)-4-(3-hydroxypropyl)cyclohexanol affects fatty acid metabolic process] which results in decreased abundance of Oleic Acid, in Thalamus (PMID 30542263)
- [3-(2-hydroxy-4-(1,1-dimethylheptyl)phenyl)-4-(3-hydroxypropyl)cyclohexanol affects fatty acid metabolic process] which results in decreased abundance of Oleic Acid, in Hypothalamus (PMID 30542263)
- [3-(2-hydroxy-4-(1,1-dimethylheptyl)phenyl)-4-(3-hydroxypropyl)cyclohexanol affects fatty acid metabolic process] which results in decreased abundance of Oleic Acid, in Mesencephalon (PMID 30542263)
- [3-(2-hydroxy-4-(1,1-dimethylheptyl)phenyl)-4-(3-hydroxypropyl)cyclohexanol affects fatty acid metabolic process] which results in decreased abundance of Oleic Acid, in Brain Stem (PMID 30542263)
- [3,4,5,3',4'-pentachlorobiphenyl affects fatty acid metabolic process] which results in decreased abundance of Oleic Acid, in Liver (PMID 39197524)
- [Amiodarone affects fatty acid metabolic process] which results in decreased abundance of Oleic Acid, in Serum (PMID 34259586)
- [bisphenol S affects fatty acid metabolic process] which results in decreased abundance of Oleic Acid, in Colon (PMID 38908815)
- [[Dietary Sucrose co-treated with Dietary Fats] affects fatty acid metabolic process] results in increased abundance of [Oleic Acid co-treated with 11-octadecenoic acid], in Liver (PMID 39084266)
- [Diquat affects fatty acid metabolic process] which results in increased abundance of Oleic Acid, in Kidney (PMID 36851058)
- [[morin results in decreased T-helper 17 cell lineage commitment] which affects fatty acid metabolic process] which results in decreased abundance of Oleic Acid, in T-Lymphocytes, Cells, Cultured (PMID 36121554)
- [Palm Oil affects fatty acid metabolic process] which results in decreased abundance of Oleic Acid, in Liver (PMID 39197524)
- [Palm Oil analog affects fatty acid metabolic process] which results in increased abundance of Oleic Acid, in Liver (PMID 39197524)
- [[Palm Oil analog co-treated with 3,4,5,3',4'-pentachlorobiphenyl] affects fatty acid metabolic process] which results in increased abundance of Oleic Acid, in Liver (PMID 39197524)
- [[Palm Oil co-treated with 3,4,5,3',4'-pentachlorobiphenyl] affects fatty acid metabolic process] which results in increased abundance of Oleic Acid, in Liver (PMID 39197524)
- [Dietary Fats results in increased fatty acid oxidation] which results in increased oxidation of Oleic Acid, in Hepatocytes (PMID 31299271)
- IFNA2 protein alternative form promotes the reaction [[Dietary Fats results in increased fatty acid oxidation] which results in increased oxidation of Oleic Acid], in Hepatocytes (PMID 31299271)
- [Dexamethasone affects fatty acid transport] results in increased uptake of [Oleic Acid co-treated with Palmitic Acid], in Hepatocytes, Cells, Cultured (PMID 35589016)
- Mifepristone inhibits the reaction [[Dexamethasone affects fatty acid transport] results in increased uptake of [Oleic Acid co-treated with Palmitic Acid]], in Hepatocytes, Cells, Cultured (PMID 35589016)
- [Oleic Acid co-treated with Starch] results in increased inflammatory response, in Adipocytes (PMID 28649594)
- N-(oxo-5,6-dihydrophenanthridin-2-yl)-N,N-dimethylacetamide hydrochloride promotes the reaction [Oleic Acid results in increased lipid biosynthetic process], in Liver, Cell Line, Tumor (PMID 30165350)
- Oleic Acid results in increased lipid biosynthetic process, in Liver, Cell Line, Tumor (PMID 30165350)
- [Oleic Acid co-treated with Starch] results in increased lipid catabolic process, in Adipose Tissue (PMID 28649594)
- epigallocatechin gallate inhibits the reaction [Oleic Acid results in decreased lipid droplet formation], in NIH 3T3 Cells (PMID 16227197)
- Oleic Acid results in decreased lipid droplet formation, in NIH 3T3 Cells (PMID 16227197)
- [Cadmium affects lipid metabolic process] which results in decreased abundance of Oleic Acid, in Kidney (PMID 39842396)
- [Dronabinol affects lipid metabolic process] which results in decreased abundance of Oleic Acid, in Cerebellum (PMID 29408467)
- [imidacloprid affects lipid metabolic process] which results in decreased abundance of Oleic Acid, in Kidney (PMID 39842396)
- [[imidacloprid co-treated with Cadmium] affects lipid metabolic process] which results in decreased abundance of Oleic Acid, in Kidney (PMID 39842396)
- [Diethylhexyl Phthalate results in increased long-chain fatty acid biosynthetic process] which results in increased abundance of Oleic Acid, in Heart (PMID 30284816)
- [[Cadmium Chloride results in increased abundance of Cadmium] which affects mitochondrial membrane] which results in increased abundance of Oleic Acid, in Insulin-Secreting Cells, Cells, Cultured, Mitochondrial Membranes (PMID 33038468)
- [Oleic Acid co-treated with Pyruvic Acid] results in increased NADH dehydrogenase (ubiquinone) activity, in Liver, Mitochondria (PMID 31340670)
- [Vehicle Emissions results in increased abundance of Particulate Matter] inhibits the reaction [[Oleic Acid co-treated with Pyruvic Acid] results in increased NADH dehydrogenase (ubiquinone) activity], in Liver, Mitochondria (PMID 31340670)
- [Oleic Acid co-treated with Starch] results in increased necrotic cell death, in Adipocytes (PMID 28649594)
- [Adenosine Triphosphate results in increased phospholipid catabolic process] which results in increased abundance of Oleic Acid, in Peritoneal Cavity, Macrophages, Cells, Cultured (PMID 23041292)
- Magnesium Chloride inhibits the reaction [[Adenosine Triphosphate results in increased phospholipid catabolic process] which results in increased abundance of Oleic Acid], in Peritoneal Cavity, Macrophages, Cells, Cultured (PMID 23041292)
- P2RX7 protein affects the reaction [[Adenosine Triphosphate results in increased phospholipid catabolic process] which results in increased abundance of Oleic Acid], in Peritoneal Cavity, Macrophages, Cells, Cultured (PMID 23041292)
- [Thapsigargin results in increased phospholipid catabolic process] which results in increased abundance of Oleic Acid, in Peritoneal Cavity, Macrophages, Cells, Cultured (PMID 23041292)
- [[Choline deficiency co-treated with Methionine deficiency] results in increased positive regulation of lipid catabolic process] which results in increased abundance of Oleic Acid, in Serum (PMID 25178843)
- Methionine inhibits the reaction [[[Choline deficiency co-treated with Methionine deficiency] results in increased positive regulation of lipid catabolic process] which results in increased abundance of Oleic Acid], in Serum (PMID 25178843)
- GW 4064 inhibits the reaction [Oleic Acid results in increased positive regulation of lipid storage], in Liver, Cell Line (PMID 23371517)
- Oleic Acid results in increased positive regulation of lipid storage, in Liver, Cell Line (PMID 23371517)
- N-(oxo-5,6-dihydrophenanthridin-2-yl)-N,N-dimethylacetamide hydrochloride inhibits the reaction [Oleic Acid results in increased protein poly-ADP-ribosylation], in Liver, Cell Line, Tumor (PMID 30165350)
- N-(oxo-5,6-dihydrophenanthridin-2-yl)-N,N-dimethylacetamide hydrochloride inhibits the reaction [[Oleic Acid results in increased protein poly-ADP-ribosylation] which results in increased activity of PARP1 protein], in Liver, Cell Line, Tumor (PMID 30165350)
- Oleic Acid results in increased protein poly-ADP-ribosylation, in Liver, Cell Line, Tumor (PMID 30165350)
- [Oleic Acid results in increased protein poly-ADP-ribosylation] which results in increased activity of PARP1 protein, in Liver, Cell Line, Tumor (PMID 30165350)
- Oleic Acid inhibits the reaction [[Palmitates co-treated with bisphenol A] affects regulation of mitochondrial membrane potential], in Embryo, Mammalian, Fibroblasts, Cells, Cultured, Mitochondria (PMID 32976987)
- [diosbulbin B results in increased response to chemical] which results in decreased abundance of Oleic Acid, in Liver (PMID 32148032)
- [diosbulbin B results in increased response to chemical] which results in increased abundance of Oleic Acid, in Plasma (PMID 32148032)
- [Oleic Acid co-treated with Pyruvic Acid] results in decreased succinate dehydrogenase (ubiquinone) activity, in Liver, Mitochondria (PMID 31340670)
- [morin results in decreased T-helper 17 cell lineage commitment] which results in decreased abundance of Oleic Acid, in T-Lymphocytes, Cells, Cultured (PMID 36121554)
- Oleic Acid inhibits the reaction [morin results in decreased T-helper 17 cell lineage commitment], in T-Lymphocytes, Cells, Cultured (PMID 36121554)
- Oleic Acid inhibits the reaction [[morin results in decreased T-helper 17 cell lineage commitment] inhibits the reaction [RORC protein alternative form binds to IL17A promoter]], in T-Lymphocytes, Cells, Cultured (PMID 36121554)
- Oleic Acid inhibits the reaction [elemicin metabolite results in increased triglyceride biosynthetic process], in Plasma (PMID 31468958)
- [Palmitic Acid co-treated with Oleic Acid] results in increased triglyceride biosynthetic process, in Hepatocytes, Cells, Cultured (PMID 31299271)
- [Starch co-treated with Oleic Acid] results in increased triglyceride biosynthetic process, in Liver (PMID 26895660)
- [Sucrose co-treated with Oleic Acid] results in increased triglyceride biosynthetic process, in Liver (PMID 26895660)
- [Oleic Acid co-treated with Pyruvic Acid] results in decreased ubiquinol-cytochrome-c reductase activity, in Liver, Mitochondria (PMID 31340670)
